INPP4A
Organism: Homo sapiens
Identifier: Q96PE3
Protein name: Inositol polyphosphate-4-phosphatase type I A

Regulation collected from pathway and interaction resources:
1. Binding partners, no direction known: CAPN1 [HPRD, SPIKE; PMID 9110986, 16189514]; SMAD1 [HPRD, SPIKE; PMID 15231748, 16189514]

Intercellular roles and location: intracellular, plasma membrane, receptor, transmembrane, transmembrane predicted